Reaction: tetradecanoyl-CoA + 5 H(+) + O2 + NADPH = cis-tetradec-11-enoyl-CoA + NADP(+) + 2 H2O
Mass and charge balanced.
Compounds:
- tetradecanoyl-CoA (MNXM1104283; chebi:57385), C35H58N7O17P3S, charge -4, SMILES CCCCCCCCCCCCCC(=O)SCCNC(=O)CCNC(=O)[C@H](O)C(C)(C)COP(=O)([O-])OP(=O)([O-])OC[C@H]1O[C@@H](N2C=NC3=C2N=CN=C3N)[C@H](O)[C@@H]1OP(=O)([O-])[O-]
- H(+) (MNXM1; mnx:PROTON), H, charge 1, SMILES [H+]
- O2 (MNXM735438; chebi:15379), O2, charge 0, SMILES O=O
- NADPH (MNXM738702; chebi:57783), C21H26N7O17P3, charge -4, SMILES NC(=O)C1=CN([C@@H]2O[C@H](COP(=O)([O-])OP(=O)([O-])OC[C@H]3O[C@@H](N4C=NC5=C4N=CN=C5N)[C@H](OP(=O)([O-])[O-])[C@@H]3O)[C@@H](O)[C@H]2O)C=CC1
- cis-tetradec-11-enoyl-CoA (MNXM2355; chebi:15461), C35H60N7O17P3S, charge 0, SMILES CC/C=C\CCCCCCCCCC(=O)SCCNC(=O)CCNC(=O)[C@H](O)C(C)(C)COP(=O)(O)OP(=O)(O)OC[C@H]1O[C@@H](N2C=NC3=C2N=CN=C3N)[C@H](O)[C@@H]1OP(=O)(O)O
- NADP(+) (MNXM5; chebi:58349), C21H25N7O17P3, charge -3, SMILES NC(=O)C1=CC=C[N+]([C@@H]2O[C@H](COP(=O)([O-])OP(=O)([O-])OC[C@H]3O[C@@H](N4C=NC5=C4N=CN=C5N)[C@H](OP(=O)([O-])[O-])[C@@H]3O)[C@@H](O)[C@H]2O)=C1
- H2O (WATER; mnx:WATER), H2O, charge 0, SMILES [H]O[H]

The same reaction in each source database:
- KEGG: Tetradecanoyl-CoA + NADPH + H+ + Oxygen <=> (Z)-11-Tetradecenoyl-CoA + NADP+ + 2 H2O
- ModelSEED: NADPH + O2 + H+ + Myristoyl-CoA = 2 H2O + NADP + (11Z)-Tetradecenoyl-CoA

Names: n-tetradecanoyl-CoA,NADPH:O2 oxidoreductase [11-(Z) desaturating]; R07217; myristoyl-CoA 11-(Z) desaturase; n-tetradecanoyl-CoA,NAD(P)H:O2 oxidoreductase [11-(Z) desaturating]
EC numbers: 1.14.99.32 (Transferred entry: 1.14.19.5)
Source identifiers: KEGG R07217, ModelSEED rxn04995
MetaNetX MNXR110905
